EC 3.2.1.51: alpha-L-fucosidase (BRENDA) (part 8 of 8)
Reaction: an alpha-L-fucoside + H2O = L-fucose + an alcohol

Protein in Cutibacterium acnes: Q6A632, Q6AA53 (Q6A632: KPA171202, comparative and phylogenetic analysis of alpha-L-fucosidase genes; Q6AA53: glycosyl hydrolase, putative alpha-L-fucosidase; KPA171202, comparative and phylogenetic analysis of alpha-L-fucosidase genes) [Intra 2007]

Protein in Danio rerio: fuca2 (Q68EI7), fuca1.1 (Q7ZW80) (fuca2 (Q68EI7): comparative and phylogenetic analysis of alpha-L-fucosidase genes; fuca1.1 (Q7ZW80): comparative and phylogenetic analysis of alpha-L-fucosidase genes) [Intra 2007]

Protein in Macaca fascicularis: FUCA1 (Q60HF8) (precursor; comparative and phylogenetic analysis of alpha-L-fucosidase genes) [Intra 2007]

Protein in Microscilla sp. / Microscilla sp. PRE1: Q93PB1, Q93PB2 (Q93PB1: MS120, putative fucosidase; RE1, comparative and phylogenetic analysis of alpha-L-fucosidase genes; Q93PB2: MS119, putative fucosidase; comparative and phylogenetic analysis of alpha-L-fucosidase genes) [Intra 2007]

Protein in Porphyromonas gingivalis: PG_1884 (Q7MTR2) (alpha-L-fucosidase, putative; W83, comparative and phylogenetic analysis of alpha-L-fucosidase genes) [Intra 2007]

Protein in Pyricularia oryzae 70-15: comparative and phylogenetic analysis of alpha-L-fucosidase genes; putative uncharacterized protein; comparative and phylogenetic analysis of alpha-L-fucosidase genes [Intra 2007]

Protein in Rhodopirellula baltica: fucA (Q7UR90) (SH1, comparative and phylogenetic analysis of alpha-L-fucosidase genes) [Intra 2007]

Protein in Streptococcus gordonii: fucA (Q6QT50) (comparative and phylogenetic analysis of alpha-L-fucosidase genes) [Intra 2007]

Protein in Streptococcus pneumoniae: spr1954 (Q8CY64) (comparative and phylogenetic analysis of alpha-L-fucosidase genes) [Intra 2007]

Protein in Streptococcus pneumoniae TIGR4: SP_2146 (A0A0H2US78) (comparative and phylogenetic analysis of alpha-L-fucosidase genes) [Intra 2007]

Protein in Streptomyces coelicolor / Streptomyces coelicolor A3(2): SCO0279 (Q9S2D4) (putative glycosyl hydrolase; comparative and phylogenetic analysis of alpha-L-fucosidase genes) [Intra 2007]

Protein in Streptomyces sp. 142: Q9Z4I9 (comparative and phylogenetic analysis of alpha-L-fucosidase genes) [Intra 2007]

Protein in Treponema denticola: TDE_0480 (Q73QG3) (alpha-L-fucosidase family protein; ATCC35405, comparative and phylogenetic analysis of alpha-L-fucosidase genes) [Intra 2007]

Protein in Xanthomonas axonopodis: Q8PI26 (strain pv. Citri str.306, comparative and phylogenetic analysis of alpha-L-fucosidase genes) [Intra 2007]

Protein in Xanthomonas campestris: A0A0H2X4Z5 (pv. campestris str. 8004, comparative and phylogenetic analysis of alpha-L-fucosidase genes) [Intra 2007]

Protein in Xenopus laevis: LOC432087 (Q6IRC2) (comparative and phylogenetic analysis of alpha-L-fucosidase genes) [Intra 2007]

Protein in Halocynthia roretzi: HrFuc'ase (Q8TA71) [Liu 2009a]

Protein in Pongo abelii: FUCA2 (Q5RFI5) [Liu 2009a]

References:
[Intra 2007] Intra, J.; Perotti, M.E.; Pavesi, G.; Horner, D. Comparative and phylogenetic analysis of alpha-L-fucosidase genes (2007), Gene, 392, 34-46.
[Liu 2009a] Liu, S.W.; Chen, C.S.; Chang, S.S.; Mong, K.K.; Lin, C.H.; Chang, C.W.; Tang, C.Y.; Li, Y.K. Identification of essential residues of human alpha-L-fucosidase and tests of its mechanism (2009), Biochemistry, 48, 110-120.